MNXR200063: reaction in the MetaNetX namespace

Reaction: (9S)-hydroperoxy-(10E,12Z)-octadecadienoate (MNXM1105885) + H2O (WATER) = 9(S),10(S),13(S)-TriHOME (MNXM815683)
Mass and charge balanced.

The same reaction in each source database:
- MetaCyc RXN-23465: (9S)-HPODE + H2O => 9(S),10(S),13(S)-TriHOME
